Possible Drosophila melanogaster genes, matched automatically to the figure's text: aub, piwi, shu, Hsp83, Hen1

Caption: piRNA biogenesis in Drosophila and mice consists of the primary piRNA processing pathway and the amplification loop. The left side shows a model of the primary processing pathway in flies. The primary transcripts of piRNA clusters are shortened into piRNA-like small RNAs. The factors necessary for this process largely remain to be determined. Recent studies have suggested that Zucchini might be an endonuclease forming the 5′ ends of piRNAs. The mouse Zucchini homolog (MitoPLD) might also function as a nuclease to produce primary piRNAs. piRNA-like small RNAs are loaded onto PIWI proteins (shown in pink) and then trimmed from the 3′ end to the size of mature piRNAs by an unknown nuclease. Hsp83/Shu may play a role in the Piwi loading step. piRNAs are 2′-O-methylated by HEN1/Pimet. In flies, the PIWI proteins that associate with primary piRNAs are Piwi (green) and Aub (blue). Piwi associated with piRNAs is translocated to the nucleus and thus likely does not contribute to the amplification loop. Aub associated with piRNAs now triggers the Ping-Pong cycle by cleaving transposon transcripts. Ago3 (orange) loaded with secondary piRNAs in turn produces piRNAs that associate with Aub. Transposon transcripts are cleaved through this amplification cycle, resulting in cytoplasmic transposon silencing. In mice, primary piRNAs are loaded onto MILI (yellow) and MIWI (red). MIWI associated with pachytene piRNAs functions in cytoplasmic silencing. The targets remain largely unknown. MILI associated with primary piRNAs contributes to the Ping-Pong cycle to produce piRNAs that associate with MIWI2 (purple), upon which MIWI2 is localized to the nucleus to accomplish nuclear silencing. The contribution of MIWI2 to the Ping-Pong cycle may be negligible. MILI might operate a homotypic Ping-Pong cycle as indicated. HSP90/FKBP6 plays a role in producing secondary piRNAs that associate with MIWI2. HEN1/Pimet 2′-O-methylates secondary piRNAs, the products of the Ping-Pong cycle.
Paper: Biology of PIWI-interacting RNAs: new insights into biogenesis and function inside and outside of germlines. Hirotsugu Ishizu, et al. Genes Dev. 2012 Nov 1;26(21):2361-2373. PMC3489994, F1
Pathway figure: piRNA biogenesis in Drosophila and mice consists of the primary piRNA processing pathway and the amplification loop
